Pathway figure: Under low oxygen stress conditions, plants activate three main fermentation  pathways that use pyruvate as starting substrate
Paper: Enhanced Low Oxygen Survival in Arabidopsis through Increased Metabolic  Flux in the Fermentative  Pathway. Kathleen P. Ismond, et al. Plant Physiol. 2003 Jul;132(3):1292-1302. PMC167069, F1
Text mining of the figure suggests these Homo sapiens genes: ADH6, ADH4, ADH5, LDHB, ADH1A, ADH1C, ADH1B, LDHC, LDHA, ADH7, PDC, ADHFE1

Caption: Under low oxygen stress conditions, plants activate three main fermentation pathways that use pyruvate as starting substrate.
